Relations of Homo sapiens RRM1 in HumanCyc, through Pathway Commons
The pairs below are inferred automatically from reactions and complexes. Any citations are for those, not for the pair itself.

RRM1 catalyses a step that follows the step catalysed by A4GALT [PMID 10747952, 10748143, 11896312, 14729598, 16376858]; ABO [PMID 2121736, 16376858]; ALG13 [PMID 16376858]; ALG5 [PMID 8280060, 10359825, 14729598, 16376858]; B3GALNT1 [PMID 10993897, 12023287, 16376858]; B3GALT1 [PMID 9582303, 16376858]; B3GALT4 [PMID 1606358, 9312075, 16376858, 21519903]; B3GALT5 [PMID 3349045, 10212226, 10837462, 16376858]; B3GNT2 [PMID 9892646, 16376858, 35508452]; B3GNT5 [PMID 11283017, 16376858]; B4GALNT1 [PMID 1601877, 1606358, 7961890, 16376858]; B4GALNT3 [PMID 16376858]; B4GALNT4 [PMID 16376858]; B4GALT1 [PMID 9857011, 11947697, 12763019, 16376858]; B4GALT2 [PMID 9405390, 16376858]; B4GALT3 [PMID 9405390, 16376858]; B4GALT4 [PMID 9792633, 16376858, 35508452]; B4GALT5 [PMID 16376858]; B4GALT6 [PMID 10320813, 16376858]; CDK11A [PMID 16376858]; DOLK [PMID 16376858]; EXT1 [PMID 9620772, 9756849, 16376858]; EXT2 [PMID 9620772, 9756849, 16376858]; GALNT1 [PMID 7592619, 8690719, 16376858]; GALNT10 [PMID 16376858].
RRM1 catalyses a step that follows the step catalysed by GALNT11 [PMID 16376858]; GALNT12 [PMID 16376858]; GALNT13 [PMID 16376858]; GALNT14 [PMID 16376858]; GALNT15 [PMID 16376858]; GALNT16 [PMID 16376858]; GALNT17 [PMID 16376858]; GALNT18 [PMID 16376858]; GALNT2 [PMID 16376858]; GALNT3 [PMID 16376858]; GALNT4 [PMID 16376858]; GALNT5 [PMID 16376858]; GALNT6 [PMID 16376858]; GALNT7 [PMID 16376858]; GALNT8 [PMID 16376858]; GALNT9 [PMID 16376858]; GALNTL6 [PMID 16376858]; GBGT1 [PMID 16376858, 23255552]; GCNT2 [PMID 8449405, 11739194, 16376858]; GCNT3 [PMID 9915862, 16376858, 35508452]; GNE [PMID 10330343, 10431835, 14729598, 16376858]; HAS1 [PMID 16376858]; HAS2 [PMID 8651928, 8798477, 8798544, 9083017, 12512858, 14729598 and 1 more]; HAS3 [PMID 8651928, 8798477, 8798544, 9083017, 12512858, 14729598 and 1 more]; LALBA [PMID 11947697, 16376858].
RRM1 catalyses a step that follows the step catalysed by NADK [PMID 11594753, 14729598, 16376858]; NAXD [PMID 16376858, 21994945]; OGT [PMID 2137449, 16376858]; PIGA [PMID 7680492, 8193350, 8407896, 8806613, 9325057, 9463366 and 7 more]; PIGC [PMID 7680492, 8193350, 8407896, 8806613, 9325057, 9463366 and 7 more]; PIGH [PMID 7680492, 8193350, 8407896, 8806613, 9325057, 9463366 and 7 more]; PIGP [PMID 7680492, 8193350, 8407896, 8806613, 9325057, 9463366 and 7 more]; PIGQ [PMID 7680492, 8193350, 8407896, 8806613, 9325057, 9463366 and 7 more]; PIGY [PMID 16376858]; UGCG [PMID 8643456, 16376858]; UGT1A4 [PMID 1898728, 12433823, 14570768, 16376858]; UGT1A8 [PMID 16376858, 17875670]; UGT2B11 [PMID 1352209, 2249376, 8301571, 12433823, 14570768, 14680362 and 1 more]; UGT8 [PMID 9125199, 16376858, 25519837].